EC 3.5.4.22: 1-pyrroline-4-hydroxy-2-carboxylate deaminase

Reaction catalysed:
- 4-hydroxy-1-pyrroline-2-carboxylate + H2O + H(+) = 2,5-dioxopentanoate + NH4(+)
Class: Hydrolases (EC 3.-.-.-) > Acting on carbon-nitrogen bonds, other than peptide bonds (EC 3.5.-.-) > In cyclic amidines (EC 3.5.4.-)
Rhea reactions: 4-hydroxy-1-pyrroline-2-carboxylate + H2O + H(+) = 2,5-dioxopentanoate + NH4(+) (RHEA:10560)
